The Artificial Signal Transduction System (AISTS) Family (TC 1.D.333)

Transporter Classification Database family. Class 1: Channels/Pores; subclass 1.D: Non-Ribosomally Synthesized Channels.

The Artificial Ion-transporting Signal Transduction System (AISTS) Family An artificial signal transduction system has been developed that is able to control the influx of environmental ions by triggering the activation of synthetic transmembrane channels immobilized in giant membrane vesicles (GMVs) (Yang et al. 2021). A membrane protein-like stimulator from one GMV community (GMVB) stimulates a receptor on another GMV community (GMVA) to release ssDNA messengers, resulting in the activation of synthetic transmembrane channels to enable the influx of ions.